Pathway figure: Involvement of Natural Polyphenols in the Chemoprevention of Cervical Cancer
Paper: The Involvement of Natural Polyphenols in the Chemoprevention of Cervical Cancer. Georgiana Drețcanu, et al. Int J Mol Sci. 2021 Aug;22(16):8812. PMC8396230, F4a

Caption: The impact of HPV viral proteins on the main signaling pathways responsible for cell survival, proliferation, and differentiation: (a) the effect of the E6 oncoprotein on the p53 tran-scription factor; (b) the effect of the E7 oncoprotein on the pRb tumor-suppression protein; and (c) the effects of the E5, E6, and E7 oncoproteins on EGFR phosphorylation, the PI3K/Akt/mTOR pathway, JNK, ERK, and the AP-1 complex.
